Text mining of the figure suggests these Homo sapiens genes: YBX1, SMAD2, SMAD3, STAT3, STK11, WNT2B, IL6R, RAF1, HIPK3, CTNNB1, MIR637, SMAD4

Caption: Mechanisms of action of circRNAs participated in the chemotherapy resistance of cancer. Several circRNAs are involved in cancer chemotherapy resistance by influencing the gene alterations of cellular metabolism, epithelial-mesenchymal transition, apoptosis, autophagy, and exosome through regulating expression of potential target genes and related signalling pathway
Paper: Role of circular RNAs in cancer therapy resistance. Wenjuan Liu, et al. Mol Cancer. 2025;24(NA). PMC11854110, F2
Pathway figure: Action of circRNAs participated in the chemotherapy resistance of cancer
